Pantothenate and CoA Biosynthesis
Source: PathBank, through Pathway Commons. Organism: Homo sapiens.
Genes (6): COASY, ENPP1, PANK1, PPCDC, PPCS, VNN1
Small molecules (13): (R)-4'-phosphopantothenic acid; 3'-dephospho-CoA; CTP; Coenzyme A; L-cysteine; N-[(R)-4-phosphopantothenoyl]-L-cysteine; N-[(R)-pantothenoyl]-L-cysteine; adenosine 5'-monophosphate; cysteamine; cytidine 5'-monophosphate; pantetheine; pantetheine 4'-phosphate; pantothenic acid
Pathway Commons derived these pairs by rule from the database's reactions. Any PMIDs belong to those reactions, and may not test the pair.

Relations between its molecules:
COASY catalyses a step that precedes the step catalysed by ENPP1 [PMID 1121274, 1679347, 3194209, 3741411, 6378901, 6884990 and 6 more].
ENPP1 catalyses a step that precedes the step catalysed by COASY [PMID 1121274, 1679347, 3194209, 6378901, 8241273, 12654921].
PANK1 catalyses a step that precedes the step catalysed by COASY, PPCDC; ENPP1 [PMID 1121274, 1550553, 1651711, 1679347, 3194209, 6378901 and 7 more]; PPCS [PMID 11479594, 11923312, 12095677, 12554685, 12906824, 14523052 and 7 more].
PPCDC catalyses a step that precedes the step catalysed by COASY [PMID 11923312, 11994049, 14514684, 15581364]; ENPP1.
PPCS catalyses a step that precedes the step catalysed by PPCDC [PMID 11923312, 12906824, 15581364].
Each of 3'-dephospho-CoA, pantetheine 4'-phosphate is consumed under control of COASY, ENPP1.
N-[(R)-4-phosphopantothenoyl]-L-cysteine is consumed under control of PPCDC.
Each of (R)-4'-phosphopantothenic acid, L-cysteine, CTP is consumed under control of PPCS.
adenosine 5'-monophosphate is consumed under control of ENPP1.
pantetheine is consumed under control of PANK1; VNN1 [PMID 8934567, 10567687, 11491533, 22155241, 25478849, 32234503].
Each of N-[(R)-pantothenoyl]-L-cysteine, pantothenic acid is consumed under control of PANK1.
3'-dephospho-CoA is used to produce Coenzyme A, adenosine 5'-monophosphate, pantetheine 4'-phosphate.
N-[(R)-4-phosphopantothenoyl]-L-cysteine is used to produce pantetheine 4'-phosphate.
Each of (R)-4'-phosphopantothenic acid, L-cysteine, CTP is used to produce N-[(R)-4-phosphopantothenoyl]-L-cysteine, cytidine 5'-monophosphate.
Each of adenosine 5'-monophosphate, pantetheine 4'-phosphate is used to produce 3'-dephospho-CoA.
pantetheine is used to produce cysteamine, pantetheine 4'-phosphate; pantothenic acid [PMID 10567687, 11491533].
N-[(R)-pantothenoyl]-L-cysteine is used to produce N-[(R)-4-phosphopantothenoyl]-L-cysteine.
pantothenic acid is used to produce (R)-4'-phosphopantothenic acid.
COASY controls production of 3'-dephospho-CoA, Coenzyme A.
ENPP1 controls production of 3'-dephospho-CoA, pantetheine 4'-phosphate; adenosine 5'-monophosphate [PMID 1315502].
PANK1 controls production of (R)-4'-phosphopantothenic acid, N-[(R)-4-phosphopantothenoyl]-L-cysteine, pantetheine 4'-phosphate.
PPCDC controls production of pantetheine 4'-phosphate.
PPCS controls production of N-[(R)-4-phosphopantothenoyl]-L-cysteine, cytidine 5'-monophosphate.
VNN1 controls production of cysteamine; pantothenic acid [PMID 10567687, 11491533].
(R)-4'-phosphopantothenic acid reacts with CTP, L-cysteine.
adenosine 5'-monophosphate reacts with pantetheine 4'-phosphate.
L-cysteine reacts with CTP.